A drug

Properties
  Formula: C30H35F7N4O2. CH4SO3
  Exact mass: 712.2529
  Mol weight: 712.72

Efficacy
  Antianxiety, Antidepressant, Anti-emetic, Neurokinin NK1 antagonist

Targets
  TACR1 (NK1R)

Pathways of the targets
  Neuroactive ligand-receptor interaction (hsa04080)

Interactions
  DDI search

Class
  Gastrointestinal agent
  DG01762  Antiemetic

Name of this drug: Casopitant mesylate (USAN)
KEGG drug D06574

Classification
  Anatomical Therapeutic Chemical (ATC) classification > A ALIMENTARY TRACT AND METABOLISM > A04 ANTIEMETICS AND ANTINAUSEANTS > A04A ANTIEMETICS AND ANTINAUSEANTS > A04AD Other antiemetics > A04AD13 Casopitant
  Drug groups > Gastrointestinal agent > DG01762  Antiemetic
  Target-based classification of drugs > G Protein-coupled receptors > Rhodopsin family > Tachykinin > TACR1 (NK1R)

Comment
  Treatment of unipolar depression, anxiety, and insomnia disorders, Prevention and treatment of nausea and vomiting, Treatment of functional dyspepsia, irritable bowel syndrome, gastroesophageal reflux disease, and overactive bladder disease
  ATC code: A04AD13

Cross-references
  CAS: 414910-30-8
  PubChem: 47208230
  LigandBox: D06574
